Text mining of the figure suggests these Homo sapiens genes: IL13, IL33, ARG1

Caption: The macrophage activation process. Macrophages come in two distinct types, M1 and M2, which are distinguished by their roles within the immune response. They can switch between these states along various pathways. Furthermore, M1 cells have the ability to transform into M2 cells through a process called lactylation
Paper: Exploring the mechanisms of mutual influence between lactylation and macrophage polarization in the context of disease. Houhua Guo, et al. Clin Transl Med. 2025 Nov;15(11). PMC12587168, F2
Pathway figure: Macrophage activation process
